Gene cluster studied by experiment.
Organism: Streptococcus pneumoniae
Genome: AE005672.3, 2050572-2061389
Loci: SP_2141-SP_2146
Evidence: enzyme activity assay,  gene deletion mutant and growth assay
PMID: 28056108

Genes in order:

SP_2141, 1-1881 (-): CAZyme, GH20
SP_2142, 1875-2744 (-): ROK family protein
SP_2143, 2827-5487 (-): CAZyme, GH38
SP_2144, 5563-6843 (-): CAZyme, GH125
SP_2145, 7015-9099 (+): CAZyme, GH92
SP_2146, 9139-10818 (-): CAZyme, GH29

The entry described above is host glycan degradation locus of Streptococcus pneumoniae (PUL0194).